# C3 and PZP-like alpha-2-macroglobulin domain-containing protein 8
KEGG ortholog K27774
Symbol: CPAMD8

Diseases
  Anterior segment dysgenesis (H01159)

Functional classification
  KEGG Orthology (KO) > Brite Hierarchies > Protein families: metabolism > Peptidases and inhibitors
  Peptidases and inhibitors > Peptidase inhibitors > Family I39: alpha2M family

Genes in model organisms
  Homo sapiens (human): CPAMD8
  Danio rerio (zebrafish): cpamd8

Cross-references
  GO: 0004867

References
  Li ZF et al. Identification and characterization of CPAMD8, a novel member of the complement 3/alpha2-macroglobulin family with a C-terminal Kazal domain. Genomics 83:1083-93 (2004) doi:10.1016/j.ygeno.2003.12.005
